Variant: COL4A4 mutation
KEGG variant 1286v1, Homo sapiens
Type: Loss of function
Gene: COL4A4  collagen alpha-4(IV) chain precursor

Variations
- mutations; OmimVar: 120131

Networks
- Cytoskeleton in muscle cells (nt06539)
- Integrin signaling (nt06548)

Diseases
- Alport syndrome (H00581)
- Benign familial hematuria (H00582)

References
- Adone A and Anjankar A. Alport Syndrome: A Comprehensive Review. Cureus 15:e47129 (2023) PMID:38021591
- Badenas C et al. Mutations in theCOL4A4 and COL4A3 genes cause familial benign hematuria. J Am Soc Nephrol 13:1248-1254 (2002) PMID:11961012
